Candidate Homo sapiens genes, from OCR of the figure and alias matching: ATP8A2, WDTC1, ACAT1, SLC6A20, MTG1, FMN1, BRCA2, FANCD2, PSEN1

Caption: Pathway for synthesis of thiamine (A) and riboflavin (B) in both SAR202 genomes. (A) Members of classes Anaerolineae and Caldilineae carry genes encoding components involved in the import of thiamine (see also ). (B) The conversion of riboflavin into the biologically active forms (flavin mononucleotide [FMN] and flavin adenine dinucleotide [FAD]) was encoded by genes in the genomes of all three classes (filled pies compared to empty pies). The colors represent the genomes. The numbers are KEGG identifiers. PPP, pentose phosphate pathway. Gray arrows and numbers indicate unidentified enzymes.
Paper: Marine Sponges as Chloroflexi Hot Spots: Genomic Insights and High-Resolution Visualization of an Abundant and Diverse Symbiotic Clade. Kristina Bayer, et al. mSystems. 2018 Nov-Dec;3(6):e00150-18. PMC6306507, F5
Pathway figure: Pathway for synthesis of thiamine (A) and riboflavin (B) in both SAR202 genomes
